MNXR150362: tetrahomomethionine:2-oxo-acid aminotransferase

Reaction: an L-alpha-amino acid + 2-Oxo-8-methylthiooctanoic acid = 2-Oxo acid + L-tetrahomomethionine
Not balanced or not checked.
Compounds:
- an L-alpha-amino acid (MNXM381; chebi:59869), C2H4NO2*, charge 0, SMILES [*][C@H]([NH3+])C(=O)[O-]
- 2-Oxo-8-methylthiooctanoic acid (MNXM3821; chebi:80971), C9H16O3S, charge 0, SMILES CSCCCCCCC(=O)C(=O)O
- 2-Oxo acid (MNXM730326; seedM:cpd11625), C2O3*, charge -1, SMILES [*]C(=O)C(=O)[O-]
- L-tetrahomomethionine (MNXM730745; chebi:134634), C9H19NO2S, charge 0, SMILES CSCCCCCC[C@H]([NH3+])C(=O)[O-]
EC numbers: 2.6.1.-

The same reaction in each source database:
- ModelSEED rxn14125 (tetrahomomethionine:2-oxo-acid aminotransferase; R08638): L-Amino acid + 8-Methylthio-2-octanoic acid = 2-Oxo acid + Tetrahomomethionine
